MNXR106907: 4-hydroxybenzoate,NADH:oxygen oxidoreductase (1-hydroxylating, decarboxylating)

Reaction: NADH + 4-hydroxybenzoate + 2 H(+) + O2 = CO2 + hydroquinone + NAD(+) + H2O
Mass and charge balanced.
Compounds:
- NADH (MNXM10; chebi:57945), C21H27N7O14P2, charge -2, SMILES NC(=O)C1=CN([C@@H]2O[C@H](COP(=O)([O-])OP(=O)([O-])OC[C@H]3O[C@@H](N4C=NC5=C4N=CN=C5N)[C@H](O)[C@@H]3O)[C@@H](O)[C@H]2O)C=CC1
- 4-hydroxybenzoate (MNXM164; chebi:17879), C7H5O3, charge -1, SMILES O=C([O-])C1=CC=C(O)C=C1
- H(+) (MNXM1; mnx:PROTON), H, charge 1, SMILES [H+]
- O2 (MNXM735438; chebi:15379), O2, charge 0, SMILES O=O
- CO2 (MNXM13; chebi:16526), CO2, charge 0, SMILES O=C=O
- hydroquinone (MNXM376; chebi:17594), C6H6O2, charge 0, SMILES OC1=CC=C(O)C=C1
- NAD(+) (MNXM8; chebi:57540), C21H26N7O14P2, charge -1, SMILES NC(=O)C1=CC=C[N+]([C@@H]2O[C@H](COP(=O)([O-])OP(=O)([O-])OC[C@H]3O[C@@H](N4C=NC5=C4N=CN=C5N)[C@H](O)[C@@H]3O)[C@@H](O)[C@H]2O)=C1
- H2O (WATER; mnx:WATER), H2O, charge 0, SMILES [H]O[H]
EC numbers: 1.14.13.64 (4-hydroxybenzoate 1-hydroxylase)

The same reaction in each source database:
- KEGG R01297 (4-hydroxybenzoate,NADH:oxygen oxidoreductase (1-hydroxylating, decarboxylating)): 4-Hydroxybenzoate + Oxygen + NADH + H+ <=> Hydroquinone + CO2 + NAD+ + H2O
- Rhea 16389: 4-hydroxybenzoate + NADH + O2 + 2 H(+) = hydroquinone + CO2 + NAD(+) + H2O
- ModelSEED rxn00961 (4-hydroxybenzoate,NADH:oxygen oxidoreductase (1-hydroxylating, decarboxylating); 4-hydroxybenzoate 1-hydroxylase; 4-hydroxybenzoate 1-monooxygenase; 4-hydroxybenzoate,NAD(P)H:oxygen oxidoreductase (1-hydroxylating, decarboxylating); 4-hydroxybenzoate,NADH:oxygen oxidoreductase (1-hydroxylating,; R01297): NADH + O2 + 2 H+ + 4-Hydroxybenzoate = H2O + NAD + CO2 + Quinol
